Pathway figure: Mechanisms and related cellular and molecular pathways of liver injury caused by targeted therapy and ICIs, alone or in combination
Paper: Consensus on the Management of Liver Injury Associated with Targeted Drugs and Immune Checkpoint Inhibitors for Hepatocellular Carcinoma (Version 2024). Suxian Zhao, et al. J Clin Transl Hepatol. 2025 Nov 28;13(11). PMC12643877, F1
Text mining of the figure suggests these Homo sapiens genes: CYP2D6, IL10, CD80, CD86, CD28, UGT1A9, HMGB1, CD4

Caption: Tyrosine kinase inhibitors (TKIs) are metabolized via the cytochrome P450 pathway, which may be associated with the production of toxic intermediates. These drugs can also induce oxidative stress and activate apoptotic pathways, leading to the activation of immune responses. Immune checkpoint inhibitors (ICIs) deplete Treg cells, inducing a reduction of anti-inflammatory cytokines and proliferation of CD8+ T cells. ATP, adenosine triphosphate; CTLA-4, cytotoxic T-lymphocyte-associated protein 4; CYP450, cytochrome P450; DAMPs, damage-associated molecular patterns; TCR, T cell receptor; TKIs, tyrosine kinase inhibitors; VEGF, vascular endothelial growth factor; GSH, glutathione; HMGB1, high mobility group B1; UGT1A9, uridine diphosphate glucuronosyltransferase 1A9; ROS, reactive oxygen species
